Caption: Representative structure of triterpene compounds isolated from horticultural trees. Multi-omics approaches were utilized for the identification and functional characterization of triterpene biosynthesis genes, either leading to complete pathway elucidation or any specific enzymatic step of the pathway
Paper: Recent trends in the elucidation of complex triterpene biosynthetic pathways in horticultural trees. Sandeep Dinday, et al. Hortic Res. 2025 Jan;12(1). PMC11718399, F1
Pathway figure: Representative structure of triterpene compounds isolated from horticultural trees
